4-amino-4-deoxy-beta-L-arabinose-lipid A biosynthesis in Escherichia coli O81 (strain ED1a)

Class: Lipopolysaccharide metabolism

Member: Undecaprenyl phosphate-alpha-4-amino-4-deoxy-L-arabinose arabinosyl transferase, gene arnT (ECED1_2724), UniProt B7MXT9, EC 2.4.2.43
  4-amino-4-deoxy-alpha-L-arabinopyranosyl di-trans,octa-cis-undecaprenyl phosphate + lipid IVA = lipid IIA + di-trans,octa-cis-undecaprenyl phosphate.
  Location: Cell inner membrane; Multi-pass membrane protein
  Evidence for the pathway: by sequence model
